Organism: Bos taurus
Type: enzyme
General function: Involved in protein binding
Specific function: Affects the rate of fibrils formation. May have a primary role in collagen fibrillogenesis (By similarity).

Associated metabolites
Keratan

Protein: Fibromodulin (gene FMOD, UniProt P13605, BMDBP02245)